Ligand: Slitrk6
Organism: Mus musculus
Protein name: SLIT and NTRK-like protein 6

Receptors in cell-cell communication lists:
Ptprs (Receptor-type tyrosine-protein phosphatase S): listed by CellChatDB v2, ConnectomeDB2025, LIANA mouse consensus, OmniPath ligrecextra; SLITRK signalling; secreted signaling; inferred from the human pair; PMID 30648269, 30822649, 29934346